Reaction: Reduced acceptor + 3-methyl-2-butenal + adenine = Plantacyanin + N(6)-dimethylallyladenine + H2O
Not balanced or not checked.
Compounds:
- Reduced acceptor (MNXM1102420; sabiorkM:3063)
- 3-methyl-2-butenal (MNXM1359; chebi:15825), C5H8O, charge 0, SMILES CC(C)=CC=O
- adenine (MNXM168; chebi:16708), C5H5N5, charge 0, SMILES NC1=C2N=CNC2=NC=N1
- Plantacyanin (MNXM168898; sabiorkM:18850), C36H24N2, charge 0, SMILES C1=CC=C2C(=C1)C1=CC=CC=C1N2C1=CC=C(C2=CC=C(N3C4=CC=CC=C4C4=CC=CC=C43)C=C2)C=C1
- N(6)-dimethylallyladenine (MNXM727256; chebi:17660), C10H13N5, charge 0, SMILES CC(C)=CCNC1=C2N=CNC2=NC=N1
- H2O (WATER; mnx:WATER), H2O, charge 0, SMILES [H]O[H]

The same reaction in each source database:
- SABIO-RK: H2O + N6-(delta2-Isopentenyl)-adenine + Plantacyanin = Adenine + Reduced acceptor + 3-Methylbut-2-enal

Names: cytokinin dehydrogenase
EC numbers: 1.5.99.12 (cytokinin dehydrogenase)
Source identifiers: SABIO-RK 6667
MetaNetX MNXR132865
